Alk-2-enal (cpd14503) in ModelSEED biochemistry

KEGG C15597

Formed in:
- NAD + n-Alkanal <=> NADH + H+ + Alk-2-enal (rxn07246, EC 1.3.1.74)
- NADP + n-Alkanal <=> NADPH + H+ + Alk-2-enal (rxn07247, EC 1.3.1.102, 1.3.1.74)